TLK1 (tousled like kinase 1)
Homo sapiens, iPTMnet

Substrates (phosphorylation sites) (1):
- RAD9A (RAD9 checkpoint clamp component A): S328 (SIGNOR); T355 (SIGNOR); PMID 18940270, 24376897
